Text mining of the figure suggests these Homo sapiens genes: FGF2, GRB2, CAT, HRAS, NRAS, RAP1A, E2F1, AR, NCOA3, GRIP1, CTNNB1, BMP4, HIF1A, ERG, BMP7

Caption: Detailed self-regulation scheme of cancer development in ERG+ well differentiated tumor samples. Thin green links indicate activation interactions. Thin red links indicate inhibition interactions. Bold purple links - key pathway from Fig. Bold green links - DAN dependent AR activation. Bold beige links - MAPK cascade activation pathways. - down regulated ERG+ dependent genes. - upregulated ERG+ dependent genes. - triggers of the most important pathways.
Paper: Reconstitution of the ERG Gene Expression Network Reveals New Biomarkers and Therapeutic Targets in ERG Positive Prostate Tumors. Alexey Dubovenko, et al. J Cancer. 2015;6(6):490-501. PMC4439933, F4
Pathway figure: Detailed self-regulation scheme of cancer development in ERG+ well differentiated tumor samples
